MNXR202224: reaction in the MetaNetX namespace

Reaction: NADH (MNXM10) + all-trans-13,14-dihydroretinal (MNXM1378652) + H(+) (MNXM1) = all-trans-13,14-dihydroretinol (MNXM4441) + NAD(+) (MNXM8)
Mass and charge balanced.
Compounds:
- NADH (MNXM10; chebi:57945), C21H27N7O14P2, charge -2, SMILES NC(=O)C1=CN([C@@H]2O[C@H](COP(=O)([O-])OP(=O)([O-])OC[C@H]3O[C@@H](N4C=NC5=C4N=CN=C5N)[C@H](O)[C@@H]3O)[C@@H](O)[C@H]2O)C=CC1
- all-trans-13,14-dihydroretinal (MNXM1378652; chebi:194182), C20H30O, charge 0, SMILES CC1=C(/C=C/C(C)=C/C=C/C(C)CC=O)C(C)(C)CCC1
- H(+) (MNXM1; mnx:PROTON), H, charge 1, SMILES [H+]
- all-trans-13,14-dihydroretinol (MNXM4441; chebi:52075), C20H32O, charge 0, SMILES CC1=C(/C=C/C(C)=C/C=C/C(C)CCO)C(C)(C)CCC1
- NAD(+) (MNXM8; chebi:57540), C21H26N7O14P2, charge -1, SMILES NC(=O)C1=CC=C[N+]([C@@H]2O[C@H](COP(=O)([O-])OP(=O)([O-])OC[C@H]3O[C@@H](N4C=NC5=C4N=CN=C5N)[C@H](O)[C@@H]3O)[C@@H](O)[C@H]2O)=C1

The same reaction in each source database:
- Rhea 75115: all-trans-13,14-dihydroretinol + NAD(+) = all-trans-13,14-dihydroretinal + NADH + H(+)
